DUMP biosynthesis in Pyrococcus abyssi (strain GE5 / Orsay)

Class: Pyrimidine metabolism

Sub-pathway: dUMP from dCTP (dUTP route)
Step 1 of 2: dCTP deaminase, gene dcd (PYRAB17800), UniProt Q9UXS8, EC 3.5.4.13
  dCTP + H2O + H(+) = dUTP + NH4(+) [RHEA:22680]
  Function: Catalyzes the deamination of dCTP to dUTP.
  Evidence for the pathway: by sequence model
